Reaction: H2O + Met-4-methylcoumaryl-7-amide <-> L-Methionine + 7-Amino-4-methylcoumarin (SABIO-RK)

Homo sapiens: Aminopeptidases (EC 3.4.11), LVRN (Q6Q4G3). Source: Laeverin/aminopeptidase Q, a novel bestatin-sensitive leucine aminopeptidase belonging to the M1 family of aminopeptidases (PMID 17525158).
  H2O + Met-4-methylcoumaryl-7-amide => L-Methionine + 7-Amino-4-methylcoumarin; rate law Michaelis-Menten; recombinant; pH 7, 37 °C; Km(Met-4-methylcoumaryl-7-amide) 7.7e-05 ± 5.4e-06 M, kcat/Km(Met-4-methylcoumaryl-7-amide) 4.24e+07 ± 8e+05 M^-1 s^-1, kcat 3.3 ± 0.2 s^-1
Homo sapiens: cytosol alanyl aminopeptidase (EC 3.4.11.14).
  Met-4-methylcoumaryl-7-amide + H2O => L-Methionine + 7-Amino-4-methylcoumarin; pH 7.5, 37 °C; kcat/Km(Met-4-methylcoumaryl-7-amide) 6.72e+10 M^-1 s^-1, Km(Met-4-methylcoumaryl-7-amide) 0.000189 M, kcat 12.7 s^-1